PMP22 gain-of-function mutation
KEGG variant 5376v2, Homo sapiens
Type: Gain of function
Gene: PMP22  peripheral myelin protein 22

[Variations]
* mutations; OmimVar: 601097

[Networks]
* IgSF CAM signaling (nt06546)

[Diseases]
* Charcot-Marie-Tooth disease (H00264)

[References]
* Boutary S et al. Treating PMP22 gene duplication-related Charcot-Marie-Tooth disease: the past, the present and the future. Transl Res 227:100-111 (2021) doi:10.1016/j.trsl.2020.07.006
* Auer-Grumbach M et al. Roussy-Levy syndrome is a phenotypic variant of Charcot-Marie-Tooth syndrome IA associated with a duplication on chromosome 17p11.2. J Neurol Sci 154:72-5 (1998) PMID:9543325
